MNXR136639: PPM-mycolate-synthase

Reaction: M_PPM_keto_mycolate__2_cyclopropanated_rings = M_Polyprenyl_mannose + Keto mycolate (2 cyclopropanated rings)
Not balanced or not checked.
Compounds:
- M_PPM_keto_mycolate__2_cyclopropanated_rings (MNXM12166; seedM:cpd16251)
- M_Polyprenyl_mannose (MNXM3301; seedM:cpd16246)
- Keto mycolate (2 cyclopropanated rings) (MNXM7466; biggM:kmycolate)

The same reaction in each source database:
- ModelSEED rxn11363 (PPM-mycolate-synthase; PPMMS5; PPM_mycolate_synthase): keto mycolate (2 cyclopropanated rings) + M_Polyprenyl_mannose = H+ + M_PPM_keto_mycolate__2_cyclopropanated_rings
